# ipilimumab
Type: antibody
Organism: Homo sapiens
Identifier: DB06186

Targets:
ipilimumab (antibody) down-regulates the activity of CTLA4 by binding. PMID 18049334